Captan
KEGG compound C14438

[Properties]
  Formula: C9H8Cl3NO2S
  Exact mass: 298.9341
  Mol weight: 300.59

[Classification]
  Pesticides > Pesticides > Fungicides > Dicarboximide fungicides

[Cross-references]
  CAS: 133-06-2
  PubChem: 17395438
  ChEBI: 34608
  J-GLOBAL: J2.947E
